Organism: Arabidopsis thaliana (Mouse-ear cress)

Member: E3 ubiquitin-protein ligase HOS1, gene HOS1 (At2g39810), UniProt Q84JU6, EC 2.3.2.27
  S-ubiquitinyl-[E2 ubiquitin-conjugating enzyme]-L-cysteine + [acceptor protein]-L-lysine = [E2 ubiquitin-conjugating enzyme]-L-cysteine + N(6)-ubiquitinyl-[acceptor protein]-L-lysine.
  Location: Nucleus. Cytoplasm
  Function: E3 ubiquitin-protein ligase that mediates ubiquitination and subsequent proteasomal degradation of the transcription factor ICE1. Acts as a negative regulator of cold signaling pathways (PubMed:16702557). Probably involved in recruiting the NUP107-160 subcomplex of the nuclear pore complex to chromatin (Probable). Controls flowering time in response to ambient temperatures (16 and 23 degrees Celsius) and intermittent cold, probably via the regulation of FT and TSF levels (PubMed:22960247).
Member: ERAD-associated E3 ubiquitin-protein ligase HRD1A, gene HRD1A (At3g16090), UniProt Q9LW77, EC 2.3.2.27
  S-ubiquitinyl-[E2 ubiquitin-conjugating enzyme]-L-cysteine + [acceptor protein]-L-lysine = [E2 ubiquitin-conjugating enzyme]-L-cysteine + N(6)-ubiquitinyl-[acceptor protein]-L-lysine.
  Location: Endoplasmic reticulum membrane; Multi-pass membrane protein
  Function: Probable component of the HRD1 ubiquitin ligase complex that mediates the rapid degradation of misfolded endoplasmic reticulum (ER) proteins, a process called ER-associated degradation (ERAD). Targets the misfolded LRR receptor kinase BRI1. Functions redundantly with HRD3B.
  Evidence for the pathway: curator inference
Member: ERAD-associated E3 ubiquitin-protein ligase HRD1B, gene HRD1B (At1g65040), UniProt Q6NPT7, EC 2.3.2.27
  S-ubiquitinyl-[E2 ubiquitin-conjugating enzyme]-L-cysteine + [acceptor protein]-L-lysine = [E2 ubiquitin-conjugating enzyme]-L-cysteine + N(6)-ubiquitinyl-[acceptor protein]-L-lysine.
  Location: Endoplasmic reticulum membrane; Multi-pass membrane protein
  Evidence for the pathway: curator inference
Member: Protein HEAT STRESS TOLERANT DWD 1, gene HTD1 (At2g19540), UniProt Q9ZUN8
  Function: Probable substrate receptor of CRL4 E3 ligase complexes acting as negative regulators of thermotolerance by disturbing the action of HSP90-1 and by preventing the expression of heat-inducible genes (e.g. HSP14.7, HSP21, At2g03020 and WRKY28).
  Evidence for the pathway: curator inference (PMID:25358503)
Member: E3 ubiquitin-protein ligase BRE1-like 1, gene HUB1 (At2g44950/At2g44960), UniProt Q8RXD6, EC 2.3.2.27
  S-ubiquitinyl-[E2 ubiquitin-conjugating enzyme]-L-cysteine + [acceptor protein]-L-lysine = [E2 ubiquitin-conjugating enzyme]-L-cysteine + N(6)-ubiquitinyl-[acceptor protein]-L-lysine. PMID:17329563, PMID:17329565
  Location: Nucleus
  Function: E3 ubiquitin-protein ligase that monoubiquitinates H2B to form H2BK143ub1. H2BK143ub1 gives a specific tag for epigenetic transcriptional activation and is also prerequisite for H3K4me and maybe H3K79me. It thereby plays a central role in histone code and gene regulation. Forms a ubiquitin ligase complex in cooperation with the E2 enzyme UBC2/RAD6. Required for the regulation of flowering time and defense against necrotrophic fungal pathogens (PubMed:12535538, PubMed:17329563, PubMed:17329565, PubMed:19286969). Involved in the control of seed dormancy and germination (PubMed:21799800).
Member: E3 ubiquitin-protein ligase BRE1-like 2, gene HUB2 (At1g55250/At1g55255), UniProt Q9C895, EC 2.3.2.27
  S-ubiquitinyl-[E2 ubiquitin-conjugating enzyme]-L-cysteine + [acceptor protein]-L-lysine = [E2 ubiquitin-conjugating enzyme]-L-cysteine + N(6)-ubiquitinyl-[acceptor protein]-L-lysine. PMID:17329563
  Location: Nucleus
  Function: E3 ubiquitin-protein ligase that monoubiquitinates H2B to form H2BK143ub1. H2BK143ub1 gives a specific tag for epigenetic transcriptional activation and is also prerequisite for H3K4me and maybe H3K79me. It thereby plays a central role in histone code and gene regulation. Forms a ubiquitin ligase complex in cooperation with the E2 enzyme UBC2/RAD6.
Member: E3 ubiquitin-protein ligase KEG, gene KEG (At5g13530), UniProt Q9FY48, EC 2.3.2.27, 2.7.11.1
  L-seryl-[protein] + ATP = O-phospho-L-seryl-[protein] + ADP + H(+) [RHEA:17989]
  L-threonyl-[protein] + ATP = O-phospho-L-threonyl-[protein] + ADP + H(+) [RHEA:46608]
  S-ubiquitinyl-[E2 ubiquitin-conjugating enzyme]-L-cysteine + [acceptor protein]-L-lysine = [E2 ubiquitin-conjugating enzyme]-L-cysteine + N(6)-ubiquitinyl-[acceptor protein]-L-lysine.
  Location: Golgi apparatus, trans-Golgi network. Early endosome
Member: Probable E3 ubiquitin-protein ligase LOG2, gene LOG2 (At3g09770), UniProt Q9S752, EC 2.3.2.27
  S-ubiquitinyl-[E2 ubiquitin-conjugating enzyme]-L-cysteine + [acceptor protein]-L-lysine = [E2 ubiquitin-conjugating enzyme]-L-cysteine + N(6)-ubiquitinyl-[acceptor protein]-L-lysine.
  Location: Cell membrane
  Function: Acts as an E3 ubiquitin-protein ligase, or as part of E3 complex, which accepts ubiquitin from specific E2 ubiquitin-conjugating enzymes and then transfers it to substrates (in vitro). Required for GLUTAMINE DUMPER 1(GDU1)-induced amino acid secretion and for amino acid homeostasis. Ubiquitinates GDU1 (in vitro).
Member: Probable E3 ubiquitin-protein ligase LUL1, gene LUL1 (At5g03200), UniProt Q9LYW5, EC 2.3.2.27
  S-ubiquitinyl-[E2 ubiquitin-conjugating enzyme]-L-cysteine + [acceptor protein]-L-lysine = [E2 ubiquitin-conjugating enzyme]-L-cysteine + N(6)-ubiquitinyl-[acceptor protein]-L-lysine.
Member: Probable E3 ubiquitin-protein ligase LUL2, gene LUL2 (At3g53410), UniProt Q9LFH6, EC 2.3.2.27
  S-ubiquitinyl-[E2 ubiquitin-conjugating enzyme]-L-cysteine + [acceptor protein]-L-lysine = [E2 ubiquitin-conjugating enzyme]-L-cysteine + N(6)-ubiquitinyl-[acceptor protein]-L-lysine.
  Function: Acts as an E3 ubiquitin-protein ligase, or as part of E3 complex, which accepts ubiquitin from specific E2 ubiquitin-conjugating enzymes and then transfers it to substrates (in vitro).
Member: Probable E3 ubiquitin-protein ligase LUL3, gene LUL3 (At5g19080), UniProt Q84ME1, EC 2.3.2.27
  S-ubiquitinyl-[E2 ubiquitin-conjugating enzyme]-L-cysteine + [acceptor protein]-L-lysine = [E2 ubiquitin-conjugating enzyme]-L-cysteine + N(6)-ubiquitinyl-[acceptor protein]-L-lysine.
  Function: Acts as an E3 ubiquitin-protein ligase, or as part of E3 complex, which accepts ubiquitin from specific E2 ubiquitin-conjugating enzymes and then transfers it to substrates (in vitro).
Member: Probable E3 ubiquitin-protein ligase LUL4, gene LUL4 (At3g06140), UniProt Q8LA32, EC 2.3.2.27
  S-ubiquitinyl-[E2 ubiquitin-conjugating enzyme]-L-cysteine + [acceptor protein]-L-lysine = [E2 ubiquitin-conjugating enzyme]-L-cysteine + N(6)-ubiquitinyl-[acceptor protein]-L-lysine.
Member: F-box protein MAX2, gene MAX2 (At2g42620), UniProt Q9SIM9
  Location: Nucleus
  Function: Component of SCF(ASK-cullin-F-box) E3 ubiquitin ligase complexes, which may mediate the ubiquitination and subsequent proteasomal degradation of target proteins. Promotes the senescence. Is necessary for responses to strigolactones and karrikins. Contributes to the selective repression of axillary shoots and moderates the branching by regulating negatively the auxin transport in primary stems, in an AXR1-independent manner (PubMed:11487692, PubMed:11874909, PubMed:15737939, PubMed:16546078, PubMed:22357928, PubMed:30865619, PubMed:9351240). Required for the progression of leaf senescence mediated by methyl jasmonate (PubMed:26507893). Required at each node to suppress axillary bud growth (PubMed:17346265, PubMed:30865619).
Member: E3 ubiquitin-protein ligase MBR1, gene MBR1 (At2g15530), UniProt Q9ZQF9, EC 2.3.2.27
  S-ubiquitinyl-[E2 ubiquitin-conjugating enzyme]-L-cysteine + [acceptor protein]-L-lysine = [E2 ubiquitin-conjugating enzyme]-L-cysteine + N(6)-ubiquitinyl-[acceptor protein]-L-lysine.
Member: E3 ubiquitin-protein ligase MBR2, gene MBR2 (At4g34040), UniProt O49500, EC 2.3.2.27
  S-ubiquitinyl-[E2 ubiquitin-conjugating enzyme]-L-cysteine + [acceptor protein]-L-lysine = [E2 ubiquitin-conjugating enzyme]-L-cysteine + N(6)-ubiquitinyl-[acceptor protein]-L-lysine.
  Function: E3 ubiquitin-protein ligase that functions as a regulator of MED25 stability by targeting MED25 for degradation in a RING-H2-dependent way. Proteasome-dependent degradation of MED25 seems to activate its function as positive regulator of FLOWERING LOCUS T (FT) and is important to induce the expression of FT and consequently to promote flowering. May function downstream of HAL3 and be required for HAL3-regulated plant growth. Activation of MBR2 by HAL3 may lead to the degradation of cell cycle suppressors, resulting in enhancement of cell division and plant growth.
Member: E3 ubiquitin-protein ligase MIEL1, gene MIEL1 (At5g18650), UniProt Q8VZK0, EC 2.3.2.27
  S-ubiquitinyl-[E2 ubiquitin-conjugating enzyme]-L-cysteine + [acceptor protein]-L-lysine = [E2 ubiquitin-conjugating enzyme]-L-cysteine + N(6)-ubiquitinyl-[acceptor protein]-L-lysine.
  Location: Cytoplasm. Nucleus
  Function: E3 ubiquitin-protein ligase that acts as a regulator of cell death and defense. E3 ubiquitin ligases accept ubiquitin from an E2 ubiquitin-conjugating enzyme in the form of a thioester and then directly transfers the ubiquitin to targeted substrates. Attenuates the activation of defense and related cell death responses in the absence of pathogens by mediating ubiquitination and subsequent proteasomal degradation of MYB30.
  Evidence for the pathway: curator inference
Member: E3 ubiquitin-protein ligase makorin, gene MKRN (At3g08505), UniProt Q6IDS6, EC 2.3.2.27
  S-ubiquitinyl-[E2 ubiquitin-conjugating enzyme]-L-cysteine + [acceptor protein]-L-lysine = [E2 ubiquitin-conjugating enzyme]-L-cysteine + N(6)-ubiquitinyl-[acceptor protein]-L-lysine.
Member: NF-X1-type zinc finger protein NFXL1, gene NFXL1 (At1g10170), UniProt Q9SY59, EC 2.3.2.-
  Location: Nucleus
  Function: Mediates E2-dependent ubiquitination (By similarity). Confers resistance to osmotic stress such as high salinity. Promotes H(2)O(2) production. Negative regulator of some defense-related genes via an salicylic acid (SA)-dependent signaling pathway. Confers susceptibility to the compatible phytopathogen Pseudomonas syringae pv. tomato strain DC3000 (Pst DC3000). Mediates resistance to type A trichothecenes (phytotoxins produced by phytopathogenic fungi).
Member: NF-X1-type zinc finger protein NFXL2, gene NFXL2 (At5g05660), UniProt Q9FFK8, EC 2.3.2.-
  Location: Nucleus. Membrane; Single-pass membrane protein
  Function: Probable transcriptional regulator. May mediate E2- or E3-dependent ubiquitination. Required to gate light sensitivity during the night. Regulates the speed of the clock by acting in the feedback loop between CCA1, LHY and APRR1/TOC1. Promotes the expression of CCA1 at night but not by days. This activational effect is enhanced by interaction with ADO1/ZTL. Association with ADO1/ZTL is not leading to the degradation of NFXL2. Confers sensitivity to osmotic stress such as high salinity. Prevents H(2)O(2) production and abscisic acid accumulation. Part of a regulatory network that integrates the biosynthesis and action of abscisic acid, reactive oxygen species and cuticle components.
Member: E3 ubiquitin-protein ligase NLA, gene NLA (At1g02860), UniProt Q9SRX9, EC 2.3.2.27
  S-ubiquitinyl-[E2 ubiquitin-conjugating enzyme]-L-cysteine + [acceptor protein]-L-lysine = [E2 ubiquitin-conjugating enzyme]-L-cysteine + N(6)-ubiquitinyl-[acceptor protein]-L-lysine. PMID:24122828, PMID:24474629, PMID:28032637, PMID:30374089
  Location: Nucleus speckle. Nucleus. Cell membrane
  Function: E3 ubiquitin-protein ligase that mediates E2-dependent protein ubiquitination (PubMed:17355433). Plays a role in salicylic acid-mediated negative feedback regulation of salicylic acid (SA) accumulation (PubMed:18753285). May be involved in the overall regulation of SA, benzoic acid and phenylpropanoid biosynthesis (PubMed:18753285). Involved in defense response (PubMed:35839945). May act as negative regulator of resistance to the necrotrophic fungal pathogen Plectosphaerella cucumerina by modulating the accumulation of the phytoalexin camalexin and the salicylic acid- and jasmonate- dependent defense pathways (PubMed:35839945). Controls the adaptability to nitrogen limitation by channeling the phenylpropanoid metabolic flux to the induced anthocyanin synthesis (PubMed:17355433, PubMed:18552353). Involved in the regulation of inorganic phosphate (Pi) homeostasis in a nitrate-dependent fashion (PubMed:21455488). Directs the ubiquitination and subsequent degradation of the plasma membrane-localized inorganic phosphate transporters PHT1-1 and PHT1-4, to maintain phosphate homeostasis (PubMed:24122828). The ubiquitination of PHTs triggers their clathrin-dependent endocytosis and trafficking to the vacuole through the endosomal pathway for degradation (PubMed:24122828). Functions cooperatively with UBC24/PHO2 to regulate the abundance of PHT1-1, PHT1-2 and PHT1-3 in different subcellular compartments (PubMed:24122828). Regulates Pi homeostasis by mediating, cooperatively with UBC24/PHO2, polyubiquitination of PHT1-4 and its targeting for degradation (PubMed:24474629). Directs the polyubiquitination and subsequent degradation of the plasma membrane-localized nitrate transporter NPF2.13/NRT1.7, to help plants to adapt to nitrogen deficiency by regulating the source-to-sink remobilization of nitrate (PubMed:28032637). Regulates leaf senescence during nitrogen deficiency by mediating, cooperatively with UBC24/PHO2, polyubiquitination of NAC92/ORE1 and its targeting for degradation (PubMed:30374089).
  Evidence for the pathway: experimental (PMID:24122828, PMID:24474629, PMID:28032637)
Member: Regulatory protein NPR1, gene NPR1 (At1g64280), UniProt P93002
  Location: Cytoplasm. Nucleus. Nucleus, nuclear body
  Function: Salicylic acid (SA)-binding substrate-specific adapter of an E3 ubiquitin-protein ligase complex (CUL3-RBX1-BTB) which mediates the ubiquitination and subsequent proteasomal degradation of target proteins (By similarity). Transcription cofactor that represses gene expression in the absence of salicylic acid (SA), when attached to negative cis-elements (W-box) with WRKY transcription factors (e.g. WRKY70), but stimulates gene expression upon activation by SA, when sumoylated and attached to positive cis-elements (as-1) with TGA transcription factors (e.g. TGA3), thus conferring immunity through a series of gene regulations ending in a significant increase in antimicrobial and defense genes expression (e.g. PR-1 and PR-2) (PubMed:26269953, PubMed:35545668). Binds to SA with low capacity; this leads to conformational changes (PubMed:32788727, PubMed:35545668). Key positive regulator of the SA-dependent signaling pathway that negatively regulates jasmonic acid (JA)-dependent signaling pathway. Controls the onset of systemic acquired resistance (SAR). Upon SAR induction, a biphasic change in cellular reduction potential occurs, resulting in reduction of the cytoplasmic oligomeric form to dimeric and monomeric forms, which accumulate in the nucleus and activate gene expression (PubMed:35545668). Appears to control lesion expansion by acting as an inhibitor of programmed cell death (PCD) during effector-triggered immunity (ETI) that occurs in response to incompatible interaction with avirulent pathogenic bacteria (i.e. Pseudomonas syringae ES4326/avrRpt2) ending in a hypersensitive response (HR) (PubMed:22699612). Phosphorylated form is target of proteasome degradation.
  Evidence for the pathway: by similarity
Member: Regulatory protein NPR2, gene NPR2 (At4g26120), UniProt Q9SZI3
  Location: Cytoplasm. Nucleus. Nucleus, nuclear body
  Function: Salicylic acid (SA)-binding substrate-specific adapter of an E3 ubiquitin-protein ligase complex (CUL3-RBX1-BTB) which mediates the ubiquitination and subsequent proteasomal degradation of target proteins (By similarity). Transcription cofactor that represses gene expression in the absence of salicylic acid (SA), when attached to negative cis-elements (W-box) with WRKY transcription factors, but stimulates gene expression upon activation by SA, when sumoylated and attached to positive cis-elements (as-1) with TGA transcription factors, thus conferring immunity through a series of gene regulations ending in a significant increase in antimicrobial and defense genes expression (By similarity). May be involved in regulating basal defense responses against pathogens, and may be involved in crosstalk between SA- and JA-dependent signaling pathways (By similarity).
  Evidence for the pathway: by similarity
Member: Regulatory protein NPR3, gene NPR3 (At5g45110), UniProt Q8L746
  Location: Nucleus
  Function: Salicylic acid (SA)-binding substrate-specific adapter of an E3 ubiquitin-protein ligase complex (CUL3-RBX1-BTB) which mediates the ubiquitination and subsequent proteasomal degradation of NPR1 in response to SA (PubMed:22699612, PubMed:32788727). Together with NPR4, acts as receptor of salicylic acid to monitor immunity in a NPR1-dependent manner and induce systemic acquired resistance (SAR) (PubMed:22699612, PubMed:32788727). Involved in the regulation of basal defense responses against pathogens, and may be implicated in the cross-talk between the SA- and JA-dependent signaling pathways (PubMed:17076807).
  Evidence for the pathway: experimental (PMID:22699612)
Member: Regulatory protein NPR4, gene NPR4 (At4g19660), UniProt Q5ICL9
  Location: Nucleus
  Function: Salicylic acid (SA)-binding substrate-specific adapter of an E3 ubiquitin-protein ligase complex (CUL3-RBX1-BTB) which mediates the ubiquitination and subsequent proteasomal degradation of NPR1 in the absence of SA (PubMed:22699612, PubMed:32788727). Together with NPR3, acts as receptor of salicylic acid to monitor immunity in a NPR1-dependent manner and induce systemic acquired resistance (SAR) (PubMed:22699612, PubMed:32788727). Involved in the regulation of basal defense responses against pathogens, and may be implicated in the cross-talk between the SA- and JA-dependent signaling pathways (PubMed:15634206, PubMed:17076807, PubMed:32788727).
  Evidence for the pathway: experimental (PMID:22699612)
Member: Regulatory protein NPR5, gene NPR5 (At2g41370), UniProt Q9ZVC2
  Location: Cytoplasm. Nucleus
  Function: May act as a substrate-specific adapter of an E3 ubiquitin-protein ligase complex (CUL3-RBX1-BTB) which mediates the ubiquitination and subsequent proteasomal degradation of target proteins (By similarity). Acts redundantly with BOP2. BOP1/2 promote leaf and floral meristem fate and determinacy in a pathway targeting AP1 and AGL24. BOP1/2 act as transcriptional co-regulators through direct interaction with TGA factors, including PAN, a direct regulator of AP1. Controls lateral organ fate through positive regulation of adaxial-abaxial polarity genes ATHB-14/PHB, YAB1/FIL and YAB3, and through positive regulation of LOB domain-containing genes LOB, LBD6/AS2 and LBD36. Promotes and maintains a developmentally determinate state in leaf cells through the negative regulation of JAG, JGL and class I KNOX genes. Is also involved in nectary development, formation of normal abscission zones (AZs) and suppression of bract formation, probably by regulating the cell wall disorganization.
  Evidence for the pathway: by similarity
Member: Regulatory protein NPR6, gene NPR6 (At3g57130), UniProt Q9M1I7
  Location: Cytoplasm. Nucleus
  Function: May act as a substrate-specific adapter of an E3 ubiquitin-protein ligase complex (CUL3-RBX1-BTB) which mediates the ubiquitination and subsequent proteasomal degradation of target proteins (By similarity). Acts redundantly with BOP2. BOP1/2 promote leaf and floral meristem fate and determinacy in a pathway targeting AP1 and AGL24. BOP1/2 act as transcriptional co-regulators through direct interaction with TGA factors, including PAN, a direct regulator of AP1. Controls lateral organ fate through positive regulation of adaxial-abaxial polarity genes ATHB-14/PHB, YAB1/FIL and YAB3, and through positive regulation of LOB domain-containing genes LOB, LBD6/AS2 and LBD36. Promotes and maintains a developmentally determinate state in leaf cells through the negative regulation of JAG, JGL and class I KNOX genes. Is also involved in nectary development, formation of normal abscission zones (AZs) and suppression of bract formation, probably by regulating the cell wall disorganization.
  Evidence for the pathway: by similarity
Member: Phototropic-responsive NPH3 family protein NPY1, gene NPY1 (At4g31820), UniProt Q8H1D3
  Location: Late endosome. Cell membrane. Cytoplasm, cytosol
  Function: May act as a substrate-specific adapter of an E3 ubiquitin-protein ligase complex (CUL3-RBX1-BTB) which mediates the ubiquitination and subsequent proteasomal degradation of target proteins (By similarity). Coregulates with PID the auxin-mediated plant organogenesis (PubMed:18000043, PubMed:21490067). Regulates basipetal PIN proteins (e.g. PIN1) polarization to establish inward auxin transport from the L1 surface of incipient organ primordia; this process is essential for the progression of flower organs development (PubMed:16107478, PubMed:21490067, PubMed:24395791). Recruited to the plasma membrane by PINs (e.g. PIN1 and PIN2) and, in concert with AGC kinases-mediated (e.g. D6PK and PID) PINs phosphorylation, maintains their cell polarity (apical or basal) through limiting lateral diffusion-based escape (PubMed:33705718). Induces auxin response in inner cell layers through a shift in PIN1 localization (PubMed:24395791). Influences cotyledon development by regulating auxin distribution mainly in the protodermal cell layer (PubMed:16107478, PubMed:21490067). May play an essential role in root gravitropic responses (PubMed:17913786, PubMed:19075219, PubMed:20833732, PubMed:21490067).
  Evidence for the pathway: by similarity
Member: Phototropic-responsive NPH3 family protein NPY2, gene NPY2 (At2g14820), UniProt O80970
  Location: Cell membrane. Cytoplasm, cytosol
  Function: May act as a substrate-specific adapter of an E3 ubiquitin-protein ligase complex (CUL3-RBX1-BTB) which mediates the ubiquitination and subsequent proteasomal degradation of target proteins (By similarity). Plays an essential role in auxin-mediated organogenesis and in root gravitropic responses through the control of PIN proteins (e.g. PIN1 and PIN2) polarity in the root tip endodermal cell layer and in shoot epidermis (PubMed:19075219, PubMed:20833732, PubMed:21490067). Recruited to the plasma membrane by PINs (e.g. PIN1 and PIN2) and, in concert with AGC kinases-mediated (e.g. D6PK and PID) PINs phosphorylation, maintains their polarity through limiting lateral diffusion-based escape (PubMed:33705718).
  Evidence for the pathway: by similarity
Member: Phototropic-responsive NPH3 family protein NPY3, gene NPY3 (At5g67440), UniProt Q9FN09
  Location: Cell membrane. Cytoplasm, cytosol
  Function: May act as a substrate-specific adapter of an E3 ubiquitin-protein ligase complex (CUL3-RBX1-BTB) which mediates the ubiquitination and subsequent proteasomal degradation of target proteins (By similarity). Regulates basipetal PIN proteins (e.g. PIN1) polarization to establish inward auxin transport from the L1 surface of incipient organ primordia; this process is essential for the progression of flower organs development (PubMed:21490067, PubMed:24395791). Recruited to the plasma membrane by PINs (e.g. PIN1 and PIN2) and, in concert with AGC kinases-mediated (e.g. D6PK and PID) PINs phosphorylation, maintains their polarity through limiting lateral diffusion-based escape (PubMed:33705718). Influences cotyledon development by regulating auxin distribution mainly in the provascular tissue (PubMed:21490067). Plays an essential role in auxin-mediated organogenesis and in root gravitropic responses through the control of PIN proteins (e.g. PIN1 and PIN2) polarity in the root tip endodermal cell layer and in shoot epidermis and in inflorescences (PubMed:19075219, PubMed:20833732, PubMed:21490067).
  Evidence for the pathway: by similarity
Member: Phototropic-responsive NPH3 family protein NPY4, gene NPY4 (At2g23050), UniProt O64814
  Location: Cell membrane. Cytoplasm, cytosol
  Function: May act as a substrate-specific adapter of an E3 ubiquitin-protein ligase complex (CUL3-RBX1-BTB) which mediates the ubiquitination and subsequent proteasomal degradation of target proteins (By similarity). Plays an essential role in auxin-mediated organogenesis and in root gravitropic responses through the control of PIN proteins (e.g. PIN1 and PIN2) polarity in the root tip endodermal cell layer and in shoot epidermis (PubMed:19075219, PubMed:20833732, PubMed:21490067). Recruited to the plasma membrane by PINs (e.g. PIN1 and PIN2) and, in concert with AGC kinases-mediated (e.g. D6PK and PID) PINs phosphorylation, maintains their polarity through limiting lateral diffusion-based escape (PubMed:33705718).
  Evidence for the pathway: by similarity
Member: Phototropic-responsive NPH3 family protein NPY5, gene NPY5 (At4g37590), UniProt Q0WL52
  Location: Cell membrane. Cytoplasm, cytosol
  Function: May act as a substrate-specific adapter of an E3 ubiquitin-protein ligase complex (CUL3-RBX1-BTB) which mediates the ubiquitination and subsequent proteasomal degradation of target proteins (By similarity). Regulates basipetal PIN proteins (e.g. PIN1) polarization to establish inward auxin transport from the L1 surface of incipient organ primordia; this process is essential for the progression of flower organs development (PubMed:21490067, PubMed:24395791). Recruited to the plasma membrane by PINs (e.g. PIN1 and PIN2) and, in concert with AGC kinases-mediated (e.g. D6PK and PID) PINs phosphorylation, maintains their cell polarity (apical or basal) through limiting lateral diffusion-based escape (PubMed:33705718). Influences cotyledon development by regulating auxin distribution mainly in the provascular tissue (PubMed:21490067). Plays an essential role in auxin-mediated organogenesis and in root gravitropic responses through the control of PIN proteins (e.g. PIN1 and PIN2) polarity in the root tip endodermal cell layer and in shoot epidermis (PubMed:19075219, PubMed:20833732, PubMed:21490067, PubMed:33705718).
  Evidence for the pathway: by similarity
Member: E3 ubiquitin-protein ligase ORTHRUS 1, gene ORTH1 (At5g39550), UniProt Q9FKA7, EC 2.3.2.27
  S-ubiquitinyl-[E2 ubiquitin-conjugating enzyme]-L-cysteine + [acceptor protein]-L-lysine = [E2 ubiquitin-conjugating enzyme]-L-cysteine + N(6)-ubiquitinyl-[acceptor protein]-L-lysine.
  Location: Nucleus
  Function: E3 ubiquitin-protein ligase. Participates in CpG methylation-dependent transcriptional regulation and epigenetic transcriptional silencing. Mediates ubiquitination with the E2 ubiquitin-conjugating enzymes UBC11, UBC8 and UBC8 homologs (e.g. UBC10, UBC11, UBC28 and UBC29) but not with UBC27, UBC30, UBC32, UBC34 and UBC36. Promotes methylation-mediated gene silencing leading, for example, to early flowering. Can bind to CpG, CpNpG, and CpNpN DNA motifs, with a strong preference for methylated forms, and with highest affinity for CpG substrate.
Member: E3 ubiquitin-protein ligase ORTHRUS 2, gene ORTH2 (At1g57820), UniProt Q8VYZ0, EC 2.3.2.27
  S-ubiquitinyl-[E2 ubiquitin-conjugating enzyme]-L-cysteine + [acceptor protein]-L-lysine = [E2 ubiquitin-conjugating enzyme]-L-cysteine + N(6)-ubiquitinyl-[acceptor protein]-L-lysine.
  Location: Nucleus
Member: E3 ubiquitin-protein ligase ORTHRUS 3, gene ORTH3 (At1g57800), UniProt Q9FVS2, EC 2.3.2.27
  S-ubiquitinyl-[E2 ubiquitin-conjugating enzyme]-L-cysteine + [acceptor protein]-L-lysine = [E2 ubiquitin-conjugating enzyme]-L-cysteine + N(6)-ubiquitinyl-[acceptor protein]-L-lysine.
  Location: Nucleus
Member: Putative E3 ubiquitin-protein ligase ORTHRUS 4, gene ORTH4 (At1g66040), UniProt Q9C8E1, EC 2.3.2.27
  S-ubiquitinyl-[E2 ubiquitin-conjugating enzyme]-L-cysteine + [acceptor protein]-L-lysine = [E2 ubiquitin-conjugating enzyme]-L-cysteine + N(6)-ubiquitinyl-[acceptor protein]-L-lysine.
  Location: Nucleus
Member: E3 ubiquitin-protein ligase ORTHRUS 5, gene ORTH5 (At1g66050), UniProt Q680I0, EC 2.3.2.27
  S-ubiquitinyl-[E2 ubiquitin-conjugating enzyme]-L-cysteine + [acceptor protein]-L-lysine = [E2 ubiquitin-conjugating enzyme]-L-cysteine + N(6)-ubiquitinyl-[acceptor protein]-L-lysine.
  Location: Nucleus
  Function: E3 ubiquitin-protein ligase. Participates in CpG methylation-dependent transcriptional regulation and epigenetic transcriptional silencing. Mediates ubiquitination with the E2 ubiquitin-conjugating enzyme UBC11.
Member: E3 ubiquitin-protein ligase ORTHRUS-LIKE 1, gene ORTHL (At4g08590), UniProt Q681I0, EC 2.3.2.27
  S-ubiquitinyl-[E2 ubiquitin-conjugating enzyme]-L-cysteine + [acceptor protein]-L-lysine = [E2 ubiquitin-conjugating enzyme]-L-cysteine + N(6)-ubiquitinyl-[acceptor protein]-L-lysine.
  Location: Nucleus. Membrane; Single-pass membrane protein
Member: Peroxisome biogenesis factor 10, gene PEX10 (At2g26350), UniProt Q9SYU4, EC 2.3.2.27
  S-ubiquitinyl-[E2 ubiquitin-conjugating enzyme]-L-cysteine + [acceptor protein]-L-lysine = [E2 ubiquitin-conjugating enzyme]-L-cysteine + N(6)-ubiquitinyl-[acceptor protein]-L-lysine.
  Regulation: The E3 ubiquitin-protein ligase activity is stimulated by PEX12.
  Location: Peroxisome membrane; Multi-pass membrane protein
  Evidence for the pathway: by similarity
Member: Peroxisome biogenesis protein 12, gene PEX12 (At3g04460), UniProt Q9M841
  Location: Peroxisome membrane; Multi-pass membrane protein
  Function: Component of a retrotranslocation channel required for peroxisome organization by mediating export of the PEX5 receptor from peroxisomes to the cytosol, thereby promoting PEX5 recycling (PubMed:16113209, PubMed:16813573, PubMed:17478547, PubMed:19594707, PubMed:20679226, PubMed:23336935). The retrotranslocation channel is composed of PEX2, PEX10 and PEX12; each subunit contributing transmembrane segments that coassemble into an open channel that specifically allows the passage of PEX5 through the peroxisomal membrane (By similarity). PEX12 also regulates PEX5 recycling by activating the E3 ubiquitin-protein ligase activity of PEX10 (By similarity). When PEX5 recycling is compromised, PEX12 stimulates PEX10-mediated polyubiquitination of PEX5, leading to its subsequent degradation (By similarity).
  Evidence for the pathway: by similarity
Member: Peroxisome biogenesis protein 2, gene PEX2 (At1g79810), UniProt Q9CA86, EC 2.3.2.36
  [E2 ubiquitin-conjugating enzyme]-S-ubiquitinyl-L-cysteine + [acceptor protein]-L-cysteine = [E2 ubiquitin-conjugating enzyme]-L-cysteine + [acceptor protein]-S-ubiquitinyl-L-cysteine.
  Location: Peroxisome membrane; Multi-pass membrane protein
  Function: E3 ubiquitin-protein ligase component of a retrotranslocation channel required for peroxisome organization by mediating export of the PEX5 receptor from peroxisomes to the cytosol, thereby promoting PEX5 recycling (PubMed:17478547, PubMed:20679226, PubMed:23336935, PubMed:25214533). The retrotranslocation channel is composed of PEX2, PEX10 and PEX12; each subunit contributing transmembrane segments that coassemble into an open channel that specifically allows the passage of PEX5 through the peroxisomal membrane (By similarity). PEX2 also regulates peroxisome organization by acting as a E3 ubiquitin-protein ligase (PubMed:17478547, PubMed:20679226, PubMed:23336935). PEX2 ubiquitinates PEX5 during its passage through the retrotranslocation channel: catalyzes monoubiquitination of PEX5 at 'Cys-6', a modification that acts as a signal for PEX5 extraction into the cytosol (By similarity).
  Evidence for the pathway: by similarity
Member: Ubiquitin-conjugating enzyme E2 enzyme activator PEX22, gene PEX22 (At3g21865), UniProt Q9LSX7
  Location: Peroxisome membrane; Single-pass membrane protein; Cytoplasmic side
  Function: Assists in the ubiquitination of peroxisomal proteins by anchoring ubiquitin-conjugating enzyme E2 PEX4 to the peroxisomal membrane (PubMed:16272432, PubMed:19246395, PubMed:35300425). Also stimulates PEX4 enzymatic activity (By similarity).
  Evidence for the pathway: by similarity
Member: Ubiquitin-conjugating enzyme E2 PEX4, gene PEX4 (At5g25760), UniProt Q8LGF7, EC 2.3.2.23
  S-ubiquitinyl-[E1 ubiquitin-activating enzyme]-L-cysteine + [E2 ubiquitin-conjugating enzyme]-L-cysteine = [E1 ubiquitin-activating enzyme]-L-cysteine + S-ubiquitinyl-[E2 ubiquitin-conjugating enzyme]-L-cysteine. PMID:35300425
  Location: Peroxisome membrane; Peripheral membrane protein; Cytoplasmic side
  Function: E2 ubiquitin-conjugating enzyme involved in the ubiquitination of proteins associated with the peroxisomal membrane (PubMed:35300425, PubMed:35595097). Involved in the monoubiquitination of the peroxisomal targeting signal receptor PEX5, targeting it for recycling to the cytosol (PubMed:17478547, PubMed:35595097). Necessary for the developmental elimination of obsolete peroxisome matrix proteins (PubMed:19246395).
  Evidence for the pathway: experimental (PMID:35300425)
Member: BTB/POZ domain-containing protein POB1, gene POB1 (At3g61600), UniProt Q9FPW6
  Function: May act as a substrate-specific adapter of an E3 ubiquitin-protein ligase complex (CUL3-RBX1-BTB) which mediates the ubiquitination and subsequent proteasomal degradation of target proteins.
Member: F-box protein PP2-A11, gene PP2A11 (At1g63090), UniProt Q9CAN4
  Location: Nucleus
  Function: Component of SCF(ASK-cullin-F-box) E3 ubiquitin ligase complexes, which may mediate the ubiquitination and subsequent proteasomal degradation of target proteins.
Member: F-box protein PP2-A13, gene PP2A13 (At3g61060), UniProt Q9LEX0
  Location: Nucleus
  Function: Component of SCF(ASK-cullin-F-box) E3 ubiquitin ligase complexes, which may mediate the ubiquitination and subsequent proteasomal degradation of target proteins.
Member: F-box protein PP2-A14, gene PP2A14 (At5g52120), UniProt Q9FJ80
  Location: Nucleus
  Function: Component of SCF(ASK-cullin-F-box) E3 ubiquitin ligase complexes, which may mediate the ubiquitination and subsequent proteasomal degradation of target proteins.
Member: F-box protein PP2-B1, gene PP2B1 (At2g02230), UniProt Q6NPT8
  Location: Nucleus
  Function: Component of SCF(ASK-cullin-F-box) E3 ubiquitin ligase complexes, which may mediate the ubiquitination and subsequent proteasomal degradation of target proteins.
Member: F-box protein PP2-B10, gene PP2B10 (At2g02360), UniProt Q9ZVQ6
  Function: Component of SCF(ASK-cullin-F-box) E3 ubiquitin ligase complexes, which may mediate the ubiquitination and subsequent proteasomal degradation of target proteins.
Member: F-box protein PP2-B11, gene PP2B11 (At1g80110), UniProt Q949S5
  Location: Nucleus
  Function: Component of SCF(ASK-cullin-F-box) E3 ubiquitin ligase complexes, which may mediate the ubiquitination and subsequent proteasomal degradation of target proteins.
Member: Protein pleiotropic regulatory locus 1, gene PRL1 (At4g15900), UniProt Q42384
  Location: Nucleus
  Function: Pleiotropic regulator of glucose, stress and hormone responses. Also regulates cytochrome P450 CYP90A1/CPD. Coordinates the expression of hormone- and stress-related genes and genes related to cell wall modification and growth, leading to altered sugar-dependent growth and developmental responses. Component of the MAC complex that probably regulates defense responses through transcriptional control and thereby is essential for plant innate immunity. By suppressing the expression of several (1)O(2)-responsive genes, PRL1 seems to play a major role in modulating responses of plants to environmental changes by interconnecting (1)O(2)-mediated retrograde signaling with other signaling pathways. Acts as a negative regulator of SNF1-related protein kinases AKIN10 and AKIN11 via the inhibition of their interaction with SKP1/ASK1. Component of the CUL4-RBX1-DDB1-PRL1 E3 ubiquitin-protein ligase complex, PRL1 may function as the substrate recognition module within this complex, leading to the AKIN10 degradation.
Member: BTB/POZ domain-containing protein At2g13690, gene PRL1-IFG (At2g13690), UniProt Q9SKH2
  Function: May act as a substrate-specific adapter of an E3 ubiquitin-protein ligase complex (CUL3-RBX1-BTB) which mediates the ubiquitination and subsequent proteasomal degradation of target proteins.
Member: Pre-mRNA-processing factor 19 homolog 1, gene PRP19A (At1g04510), UniProt Q94BR4, EC 2.3.2.-
  Location: Nucleus
  Function: Probable ubiquitin-protein ligase which is mainly involved pre-mRNA splicing and DNA repair (By similarity). Component of the MAC complex that probably regulates defense responses through transcriptional control and thereby is essential for plant innate immunity.
  Evidence for the pathway: by similarity
Member: Pre-mRNA-processing factor 19 homolog 2, gene PRP19B (At2g33340), UniProt O22785, EC 2.3.2.27
  S-ubiquitinyl-[E2 ubiquitin-conjugating enzyme]-L-cysteine + [acceptor protein]-L-lysine = [E2 ubiquitin-conjugating enzyme]-L-cysteine + N(6)-ubiquitinyl-[acceptor protein]-L-lysine. PMID:18393940
  Location: Nucleus
  Function: Probable ubiquitin-protein ligase which is mainly involved pre-mRNA splicing and DNA repair (By similarity). Component of the MAC complex that probably regulates defense responses through transcriptional control and thereby is essential for plant innate immunity.
  Evidence for the pathway: experimental (PMID:18393940)

Pathway: protein ubiquitination (protein modification) in Arabidopsis thaliana (Mouse-ear cress). (part 4 of 7)
